Tetrahydrobiopterin biosynthesis in Homo sapiens (Human)

Class: Cofactor biosynthesis

Sub-pathway: tetrahydrobiopterin from 7,8-dihydroneopterin triphosphate
Step 1 of 3: 6-pyruvoyl tetrahydrobiopterin synthase, gene PTS, UniProt Q03393, EC 4.2.3.12
  7,8-dihydroneopterin 3'-triphosphate = 6-pyruvoyl-5,6,7,8-tetrahydropterin + triphosphate + H(+) [RHEA:22048] PMID:1282802
  Cofactors: Zn(2+)
  Function: Involved in the biosynthesis of tetrahydrobiopterin, an essential cofactor of aromatic amino acid hydroxylases. Catalyzes the transformation of 7,8-dihydroneopterin triphosphate into 6-pyruvoyl tetrahydropterin.
